A drug

Properties:
Formula: C21H26N6O2
Exact mass: 394.2117
Mol weight: 394.47

Efficacy:
Antineoplastic

Targets:
TOP2

Class:
Antineoplastic
DG01727  Anthraquinone antineoplastic

Name of this drug: Topixantrone (USAN/INN)
KEGG drug D06190

Classification:
Drug groups > Antineoplastic > DG01727  Anthraquinone antineoplastic
Target-based classification of drugs > Enzymes > Isomerases (EC5) > DNA topoisomerase > TOP2

Comment:
anthraquinone derivative

Cross-references:
CAS: 156090-18-5
PubChem: 47207848
LigandBox: D06190
